IFT22 (RAB, member RAS oncogene family-like 5)
Signalling relations curated in SPIKE. Organism: Homo sapiens.

Interacts with: MAGEB2 (Y2H) [PMID 17145710]